Relations of Homo sapiens ZNF747 in Comparative Toxicogenomics Database, through Pathway Commons
This database curates links between chemicals and genes. Its gene-to-gene pairs are inferred by rule, often only because both genes are linked to the same chemical, so the cited papers may not show a direct effect.

ZNF747 has its expression controlled by NOG [PMID 27188386].
ZNF747 is affected by N(alpha)-methyl-L-tryptophan [PMID 31054353]; Resveratrol [PMID 23557933]; acrylamide [PMID 32763439]; benzo[a]pyrene [PMID 27901495]; cadmium atom [PMID 24376830]; dicrotophos [PMID 28302478]; dorsomorphin [PMID 27188386]; doxorubicin [PMID 29803840]; iron dichloride [PMID 35984750]; methotrexate [PMID 24449571]; methylmercury chloride [PMID 28001369]; sunitinib [PMID 31533062]; urethane [PMID 28818685]; valproic acid [PMID 23179753, 26272509, 27188386].